Caption: Working model for the effects of DCA described in this study. The pathway of the DCA-mediated mitochondrial oxidation of pyruvate is shown by black arrows. PDK: pyruvate dehydrogenase kinase; PDH: pyruvate dehydrogenase; TCA: tricarboxylic acid; OAA: oxaloacetate. The red lines and the question marks in the mitochondria and nucleus indicate hypothesized effects directly or indirectly linked to the DCA action. See Discussion for further details.
Paper: Dichloroacetate Affects Mitochondrial Function and Stemness-Associated Properties in Pancreatic Cancer Cell Lines. Tiziana Tataranni, et al. Cells. 2019 May;8(5):478. PMC6562462, Figure 10
Pathway figure: Working model for the effects of DCA described in this study
